8-methylthiooctylhydroximoyl-cysteinylglycine (cpd23403) in ModelSEED biochemistry

formula C14H27N3O4S2, charge 0, mass 365.0; SMILES CSCCCCCCC/C(=N/O)SC[C@H]([NH3+])C(=O)NCC(=O)[O-]; InChIKey AFUUQIYPOMVOTN-TUCQUAOGSA-N

Synonyms: (E)-1-(L-cysteinylglycin-S-yl)-N-hydroxy-omega-(methylsulfanyl)octan-1-imine; (Z)-1-(L-cysteinylglycin-S-yl)-N-hydroxy-omega-(methylsulfanyl)octan-1-imine

MetaCyc CPD-12403

Formed in:
- H2O + 8-methylthiooctylhydroximoyl-glutathione <=> L-Glutamate + 8-methylthiooctylhydroximoyl-cysteinylglycine (rxn21823, EC 3.4.19.16)
Consumed in:
- H2O + 8-methylthiooctylhydroximoyl-cysteinylglycine <=> H+ + L-Serylglycine + 8-methylthiooctylhydroximate (rxn21832)
- H2O + 8-methylthiooctylhydroximoyl-cysteinylglycine <=> Glycine + S-8-methylthiooctylhydroximoyl-L-cysteine (rxn47990)